Mechanisms of oral bacteria virulence factors inducing changes in host cells
Mechanisms of Oral Bacterial Virulence Factors in Pancreatic Cancer. Zhong Sun, et al. Front Cell Infect Microbiol. 2019;9:412. PMC6904357, F1

Mechanisms of oral bacteria virulence factors inducing changes in host cells. (A) Cytolethal distending toxins (CDT) are the virulence factors released by A. actinomycetemcomitans: In the cytoplasm, the phosphatase activity of CdtB can decompose PIP3, thereby over-activating PI-3K, which is one of effectors of KRAS. This process may cause KRAS mutation that leads to cancer. In the nucleus, CdtB causes double strand break (DSB), which activates ataxia telangiectasia mutated (ATM) kinase. Activation of ATM kinase blocks G1/S and G2/M phases promoting tumor occurrence through cell senescence. Tumor initiation also could occur in the instance of erroneous in homologous recombination (HR) and non-homologous end joining (NHEJ) repair mechanisms. In order for the cells to survive, RhoA and p38 MAPK will get activated, thereby promoting tumorigenesis. (B) FadA and LPS are the significant virulence factors of F. nucleatum. (1) Binding of FadA to host cell E-cadherin causes accumulation of β-catenin in cytoplasm that eventually enters into nucleus. β-catenin will act together with LEF/TCF and produce abnormal proteins, which ultimately leads to cancer. (2) LPS binds to host cell TLR4 receptor and induces MyD88 recruitment. These will activate NF-κB signaling pathway to direct cell proliferation and cancer development. (C) Gingipains and NDK are the virulence factors secreted by P. gingivalis. (1) NDK can decompose ATP and inhibit p2x7-mediated apoptosis. (2) Gingipains able to upregulate matrix metalloproteinase 9 (MMP-9) outside the cells and proMMP-9 via NF-kB pathways in the cytoplasm that contribute to the metastasis of cancer cells. (3) P. gingivalis also could enter the cells and increase the expression of proMMP-9 by activating erk1/2-ets1, p38/HSP27. Moreover, P. gingivalis invasion could inhibit release of cytochrome c and activate caspase-9 and caspase-3 by dual JAK/Stat and Akt signaling, thereby allowing damaged or diseased cells to survive.

Candidate Homo sapiens genes, from OCR of the figure and alias matching: MAP3K8, CROT, MAP3K14, MAP4K4, AIP, AURKAIP1, IRF6, IGHA1
